Exosomal PD-L1 in cancer progression
Mechanisms underlying low-clinical responses to PD-1/PD-L1 blocking antibodies in immunotherapy of cancer: a key role of exosomal PD-L1. Zi Yin, et al. J Immunother Cancer. 2021;9(1):e001698. PMC7818841, F1

The role of exosomal PD-L1 in cancer progression. Tumor cells secrete exosomes containing PD-L1 leading to suppression of immunity by reducing T-cell activity and inhibition of interferon-gamma and interleukin 2 production as well as reducing total number of CD8+ T cells by inducing apoptosis through PD-1/PD-L1 pathway. PD-1, programmed cell death protein 1; PD-L1, programmed death-ligand 1.

Text mining of the figure suggests these Homo sapiens genes: PDCD1, CD8A, CD8B
